Protein disulfide isomerase family member 4 promotes triple-negative breast cancer tumorigenesis and radiotherapy resistance through JNK pathway
Protein disulfide isomerase family member 4 promotes triple-negative breast cancer tumorigenesis and radiotherapy resistance through JNK pathway. Jinqiu Tao, et al. Breast Cancer Res. 2024;26:1. PMC10759449, F8

A schematic graph showing the possible mechanism of PDIA4 in TNBC tumorigenesis and RT resistance

Possible Homo sapiens genes, matched automatically to the figure's text: PDIA4, TAX1BP1, BAX
